MNXR197358: 2,6-dihydroxypyridine,NADH:oxygen oxidoreductase (3-hydroxylating)

Reaction: NADH + 2,6-dihydroxypyridine + H(+) + O2 = 2,3,6-trihydroxypyridine + NAD(+) + H2O
Mass and charge balanced.
Compounds:
- NADH (MNXM10; chebi:57945), C21H27N7O14P2, charge -2, SMILES NC(=O)C1=CN([C@@H]2O[C@H](COP(=O)([O-])OP(=O)([O-])OC[C@H]3O[C@@H](N4C=NC5=C4N=CN=C5N)[C@H](O)[C@@H]3O)[C@@H](O)[C@H]2O)C=CC1
- 2,6-dihydroxypyridine (MNXM1368907; chebi:17681), C5H5NO2, charge 0, SMILES OC1=CC=CC(O)=N1
- H(+) (MNXM1; mnx:PROTON), H, charge 1, SMILES [H+]
- O2 (MNXM735438; chebi:15379), O2, charge 0, SMILES O=O
- 2,3,6-trihydroxypyridine (MNXM1364773; chebi:16683), C5H5NO3, charge 0, SMILES OC1=NC(O)=C(O)C=C1
- NAD(+) (MNXM8; chebi:57540), C21H26N7O14P2, charge -1, SMILES NC(=O)C1=CC=C[N+]([C@@H]2O[C@H](COP(=O)([O-])OP(=O)([O-])OC[C@H]3O[C@@H](N4C=NC5=C4N=CN=C5N)[C@H](O)[C@@H]3O)[C@@H](O)[C@H]2O)=C1
- H2O (WATER; mnx:WATER), H2O, charge 0, SMILES [H]O[H]
EC numbers: 1.14.13.10 (2,6-dihydroxypyridine 3-monooxygenase)

The same reaction in each source database:
- KEGG R04130 (2,6-dihydroxypyridine,NADH:oxygen oxidoreductase (3-hydroxylating)): 2,6-Dihydroxypyridine + Oxygen + NADH + H+ <=> 2,3,6-Trihydroxypyridine + NAD+ + H2O
- MetaCyc 1.14.13.10-RXN: 2,6-dihydroxypyridine + dioxygen + NADH + H+ => 2,3,6-trihydroxypyridine + NAD+ + H2O
- Rhea 16917: 2,6-dihydroxypyridine + NADH + O2 + H(+) = 2,3,6-trihydroxypyridine + NAD(+) + H2O
- SABIO-RK 3851: NADH + H+ + O2 + 2,6-Dihydroxypyridine = NAD+ + H2O + 2,3,6-Trihydroxypyridine
